A KEGG ortholog group

Functional classification
  KEGG Orthology (KO) > Not Included in Pathway or Brite > Unclassified: genetic information processing > Viral proteins

Name of this ortholog: Chloriridovirus 5'-3' exoribonuclease 1
KEGG ortholog K27485
